A KEGG ortholog group

## Functional classification
KEGG Orthology (KO) > Brite Hierarchies > Protein families: metabolism > Lipopolysaccharide biosynthesis proteins
Lipopolysaccharide biosynthesis proteins > Core region

This ortholog is alpha-1,3-rhamnosyltransferase.
KEGG ortholog K12988
Symbol: wapR
EC: 2.4.1.-

## Genes in model organisms
Pseudomonas aeruginosa PAO1: wapR

## Cross-references
COG: COG0463
CAZy: GT2

## References
Poon KK et al. Functional characterization of MigA and WapR: putative rhamnosyltransferases involved in outer core oligosaccharide biosynthesis of Pseudomonas aeruginosa. J Bacteriol 190:1857-65 (2008) PMID:18178733
